Pathway figure: Epigenetic remodeling of chromatin in human ART: addressing deficiencies in culture media
Paper: Epigenetic remodeling of chromatin in human ART: addressing deficiencies in culture media. Yves Ménézo, et al. J Assist Reprod Genet. 2020 Aug;37(8):1781-1788. PMC7468041, F2

Caption: 1. Methionine (Met) is essential for the synthesis of SAM (S-adenosyl methionine) and downstream methylation reactions involved with epigenetic chromatin modifications. A fraction of Met is derived from the maternal oocyte pool, and its depletion following fertilization must be compensated in the culture medium for maintenance methylation to be sustained. Although Met is sensitive to spontaneous oxidation forming Met sulfone, oocyte-derived glutaredoxins (GRX) can restore Met to its non-oxidized state in the embryo during the first cleavage divisions. 2. Homocysteine cannot be recycled to cysteine: the two main sulfur amino acids cannot be linked. The CBS pathway is not expressed, and cysteine must be supplied externally to generate glutathione. Although the early embryo is able to synthesize glutathione, this is not the case for hypotaurine, as the CSD (cysteine sulfinate decarboxylase) enzyme is not expressed. Basically, protection against ROS depends on glutathione via or not the glutaredoxins (strongly expressed). 3. The BHMT pathway, betaine homocysteine methyltransferase is very marginally expressed. 4. Homocysteine recycling relies completely on the methionine synthase pathway, backed up by the folate cycle. The MTFR SNPs (methylenetetrahydrofolate reductase single-nucleotide polymorphism) can be a burden. Carriers of this SNP have a reduced ability to deliver 5MTHF (5 methylenetetrahhydrofolate), necessary as the fuel for MS to regenerate homocysteine [, ]
